Xylazine
organism not stated, Comparative Toxicogenomics Database, MeSH D014991

Interactions in context:
- AGT protein alternative form inhibits the reaction [Enalapril results in decreased susceptibility to Xylazine] (PMID 2899445)

Effects on cell and tissue processes:
- AGT protein alternative form inhibits the reaction [Enalapril inhibits the reaction [Xylazine results in increased regulation of blood pressure]], in Blood Vessels (PMID 2899445)
- AGT protein alternative form inhibits the reaction [Enalapril inhibits the reaction [Xylazine results in increased vasoconstriction]], in Kidney (PMID 2899445)
- AGT protein alternative form inhibits the reaction [Enalapril inhibits the reaction [Xylazine results in increased vasoconstriction]], in Testis (PMID 2899445)
- AGT protein alternative form inhibits the reaction [Enalapril inhibits the reaction [Xylazine results in increased vasoconstriction]], in Adipose Tissue (PMID 2899445)
- AGT protein alternative form inhibits the reaction [Enalapril inhibits the reaction [Xylazine results in increased vasoconstriction]], in Gastrointestinal Tract (PMID 2899445)
- [Ketamine co-treated with Xylazine] inhibits the reaction [KNG1 protein results in increased vasodilation], in Mesenteric Arteries, Arterioles (PMID 16828118)
